Lysophosphatidic Acid LPA1 Signalling
Source: PathBank, through Pathway Commons. Organism: Homo sapiens.
Genes (11): ADCY1, ADCY10, GNB1, GNG2, ITPR1, LPAR1, PLCB1, PRKAR1A, PRKAR1B, PRKAR2A, PRKAR2B
Small molecules (7): 1,2-diacyl-sn-glycerol; 1-acyl-sn-glycerol 3-phosphate; 1-phosphatidyl-1D-myo-inositol 4,5-bisphosphate; 1D-myo-inositol 1,4,5-trisphosphate; 3',5'-cyclic AMP; ATP; calcium(2+)
These relations were computed from reaction records, so a cited paper may support only one of the underlying steps.

Binary relations derived from the pathway's reactions:
- 1-acyl-sn-glycerol 3-phosphate affects LPAR1.
- Each of ADCY1, ADCY10 changes the state of PRKAR1A, PRKAR1B, PRKAR2A, PRKAR2B [PMID 1677768, 2001286, 2114169, 3104109, 6328915, 7589461 and 23 more].
- ATP is consumed under control of ADCY1, ADCY10 [PMID 7814360, 12834807, 14734786].
- 1-phosphatidyl-1D-myo-inositol 4,5-bisphosphate is consumed under control of PLCB1 [PMID 11672421, 11752597, 15219998, 15343367, 17376402].
- ATP is used to produce 3',5'-cyclic AMP [PMID 6285339, 7814360, 12724328, 12834807, 14734786, 15521361].
- 1-phosphatidyl-1D-myo-inositol 4,5-bisphosphate is used to produce 1D-myo-inositol 1,4,5-trisphosphate [PMID 7486687, 10579907, 11399424, 11672421, 11752597, 13678960 and 5 more]; 1,2-diacyl-sn-glycerol.
- Each of ADCY1, ADCY10 controls production of 3',5'-cyclic AMP [PMID 7814360, 12834807, 14734786].
- PLCB1 controls production of 1D-myo-inositol 1,4,5-trisphosphate [PMID 1319997, 1328213, 1708307, 2558572, 3144974, 7683662 and 35 more]; 1,2-diacyl-sn-glycerol [PMID 1333955, 1374290, 1376928, 1599430, 1644792, 1705565 and 20 more].
- ITPR1 controls transport of the chemical calcium(2+) [PMID 1693919, 11413485, 12471263, 15545263, 16920709, 17429043 and 5 more].
- Found in complexes with one another: GNB1, GNG2, LPAR1 [PMID 7972043, 9238069, 10518015, 15782186, 16099817, 16221676 and 2 more].